Nf1: innate immunity interactions
Curated in InnateDB. Organism: Mus musculus.

- Irf8 interacts with Nf1 (physical association; Nf1 dna). chromatin immunoprecipitation assays, myeloid cell, bone marrow, PMID 15371411